Reaction: 7Alpha,24-Dihydroxycholest-4-En-3-One (MNXM1363730) + H(+) (MNXM1) + O2 (MNXM735438) + NADPH (MNXM738702) = NADP(+) (MNXM5) + 4-Cholesten-7',12',24-Triol-3-One (MNXM744558) + H2O (WATER)
Mass and charge balanced.
Compounds:
- 7Alpha,24-Dihydroxycholest-4-En-3-One (MNXM1363730; biggM:M00978), C27H44O3, charge 0, SMILES CC(C)C(O)CC[C@@H](C)C1CCC2C3C(CC[C@@]21C)[C@@]1(C)CCC(=O)C=C1C[C@H]3O
- H(+) (MNXM1; mnx:PROTON), H, charge 1, SMILES [H+]
- O2 (MNXM735438; chebi:15379), O2, charge 0, SMILES O=O
- NADPH (MNXM738702; chebi:57783), C21H26N7O17P3, charge -4, SMILES NC(=O)C1=CN([C@@H]2O[C@H](COP(=O)([O-])OP(=O)([O-])OC[C@H]3O[C@@H](N4C=NC5=C4N=CN=C5N)[C@H](OP(=O)([O-])[O-])[C@@H]3O)[C@@H](O)[C@H]2O)C=CC1
- NADP(+) (MNXM5; chebi:58349), C21H25N7O17P3, charge -3, SMILES NC(=O)C1=CC=C[N+]([C@@H]2O[C@H](COP(=O)([O-])OP(=O)([O-])OC[C@H]3O[C@@H](N4C=NC5=C4N=CN=C5N)[C@H](OP(=O)([O-])[O-])[C@@H]3O)[C@@H](O)[C@H]2O)=C1
- 4-Cholesten-7',12',24-Triol-3-One (MNXM744558; biggM:M00976), C27H44O4, charge 0, SMILES CC(C)C(O)CC[C@@H](C)C1CCC2C3C(C[C@H](O)[C@@]21C)[C@@]1(C)CCC(=O)C=C1C[C@H]3O
- H2O (WATER; mnx:WATER), H2O, charge 0, SMILES [H]O[H]

The same reaction in each source database:
- BiGG: H2O H2O + Nicotinamide adenine dinucleotide phosphate + 4-Cholesten-7',12',24-Triol-3-One = H+ + Nicotinamide adenine dinucleotide phosphate - reduced + O2 O2 + 7Alpha,24-Dihydroxycholest-4-En-3-One

Names: 7Alpha-Hydroxycholest-4-En-3-One 12Alpha-Hydroxylase

Source identifiers: BiGG HMR_1739
MetaNetX MNXR158431
